Regulon: YraB regulon
Organism: Bacillus subtilis 168
Source: DBTBS 4.1
Positions: relative to the transcription start
Nguyen TT, et al. (2009) speculate that AdhR is redox-regulated via thiol-(S)-alkylation by aldehydes and that AdhA and YraA are specifically involved in reduction of aldehydes and degradation or repair of damaged thiolcontaining proteins respectively.
Consensus sequence: CTTAAAG-N4-CTTTAAG

Activated targets (4):
- yraB: SigA promoter, site AGCTTGACTTAAAGTTAACTTTAAGTGTTACCTTCACAACA at -40:+1, Nguyen TT, et al. (2009): GS DB
- yraC: SigA promoter, site ACTTGCCTTAAAGCACACTTTAAACTCTATACTTCTCCATGC at -40:+1, Nguyen TT, et al. (2009): GS DB
Operon yra
  - adhA, putative aldehyde dehydrogenase; carbonyl stress response: SigA promoter, site CCCTTGCCTTAAAGCAGACTTTAAGGTTTATCGTTATGTTGA at -40:+1, Nguyen TT, et al. (2009): GS DB
  - yraA
